pyochelin biosynthesis

Source: MetaCyc pathway diagram

Processes:
1. hydroxyphenyl-4,2-bis-thiazolinyl-[PchF non-ribosomal peptide synthase] + H+ + NADPH => N-desmethyl-pyochelin-[PchF non-ribosomal peptide synthase] + NADP+
   catalysed by: PchG
2. SAM + N-desmethyl-pyochelin-[PchF non-ribosomal peptide synthase] => H+ + pyochelinyl-[PchF non-ribosomal peptide synthase] + SAH
   catalysed by: PchF
3. H2O + pyochelinyl-[PchF non-ribosomal peptide synthase] => H+ + pyochelin + a [PchF non-ribosomal peptide synthase]
   catalysed by: PchF
4. cys + ATP + H+ => diphosphate + (L-cysteinyl)adenylate
5. a [PchF non-ribosomal peptide synthase] + (L-cysteinyl)adenylate => H+ + AMP + an L-cysteinyl-[PchF non-ribosomal peptide synthase]
   catalysed by: PchF
6. salicyl-L-cysteinyl-[PchE non-ribosomal peptide synthas] => H2O + hydroxyphenyl-thiazolinyl-[PchE non-ribosomal peptide synthase]
   catalysed by: PchE
7. hydroxyphenyl-thiazolinyl-[PchE non-ribosomal peptide synthase] + an L-cysteinyl-[PchF non-ribosomal peptide synthase] => hydroxyphenyl-4,2-bis-thiazolinyl-[PchF non-ribosomal peptide synthase] + H+ + H2O + a [PchE non-ribosomal peptide synthase]
   catalysed by: PchF
8. a [PchE non-ribosomal peptide synthase] + (L-cysteinyl)adenylate => AMP + an L-cysteinyl-[PchE non-ribosomal peptide synthase] + H+
9. an L-cysteinyl-[PchE non-ribosomal peptide synthase] + a salicyl-[PchE non-ribosomal peptide synthase] => H+ + salicyl-L-cysteinyl-[PchE non-ribosomal peptide synthas] + a [PchE non-ribosomal peptide synthase]
   catalysed by: PchE
10. salicylate + H+ + ATP => diphosphate + (salicyl)adenylate
   catalysed by: YbtE; SdgA
11. (salicyl)adenylate + a [PchE non-ribosomal peptide synthase] => H+ + a salicyl-[PchE non-ribosomal peptide synthase] + AMP

Identifier: PWY-6408
